A human signalling or metabolic network element (an asterisk marks a variant)

Definition
FN1 -> (ITGA+ITGB) -> PTK2 -> ARHGEF28 -> RHOA

Steps
(1) FN1 activates (ITGA+ITGB) ((ITGA1, ITGA2, ITGA2B, ITGA3, ITGA4, ITGA5, ITGA7, ITGA8, ITGA9, ITGA10, ITGA11, ITGAV)+(ITGB1, ITGB3, ITGB4, ITGB5, ITGB6, ITGB7, ITGB8)).
(2) (ITGA+ITGB) activates PTK2.
(3) PTK2 activates ARHGEF28.
(4) ARHGEF28 activates RHOA.

Genes
  FN1; fibronectin 1 (GeneID 2335)
  ITGA1; integrin subunit alpha 1 (GeneID 3672)
  ITGA2; integrin subunit alpha 2 (GeneID 3673)
  ITGA2B; integrin subunit alpha 2b (GeneID 3674)
  ITGA3; integrin subunit alpha 3 (GeneID 3675)
  ITGA4; integrin subunit alpha 4 (GeneID 3676)
  ITGA5; integrin subunit alpha 5 (GeneID 3678)
  ITGA7; integrin subunit alpha 7 (GeneID 3679)
  ITGA8; integrin subunit alpha 8 (GeneID 8516)
  ITGA9; integrin subunit alpha 9 (GeneID 3680)
  ITGA10; integrin subunit alpha 10 (GeneID 8515)
  ITGA11; integrin subunit alpha 11 (GeneID 22801)
  ITGAV; integrin subunit alpha V (GeneID 3685)
  ITGB1; integrin subunit beta 1 (GeneID 3688)
  ITGB3; integrin subunit beta 3 (GeneID 3690)
  ITGB4; integrin subunit beta 4 (GeneID 3691)
  ITGB5; integrin subunit beta 5 (GeneID 3693)
  ITGB6; integrin subunit beta 6 (GeneID 3694)
  ITGB7; integrin subunit beta 7 (GeneID 3695)
  ITGB8; integrin subunit beta 8 (GeneID 3696)
  PTK2; protein tyrosine kinase 2 (GeneID 5747)
  ARHGEF28; Rho guanine nucleotide exchange factor 28 (GeneID 64283)
  RHOA; ras homolog family member A (GeneID 387)

This network is ITGA/B-RhoGEF-RhoA signaling pathway.
KEGG network element N01072, Homo sapiens
Type: Reference

Network maps
  Salmonella (nt06181)
  Shigella (nt06182)
  Yersinia (nt06183)

References
  Lim Y et al. PyK2 and FAK connections to p190Rho guanine nucleotide exchange factor regulate RhoA activity, focal adhesion formation, and cell motility. J Cell Biol 180:187-203 (2008) doi:10.1083/jcb.200708194
  Tomar A and Schlaepfer DD. Focal adhesion kinase: switching between GAPs and GEFs in the regulation of cell motility. Curr Opin Cell Biol 21:676-83 (2009) doi:10.1016/j.ceb.2009.05.006
